Phenylpyruvate/mandelate pathway in yeast demonstrating the effect of methyl benzoylphosphonate (MBP), an analogue of naturally occurring benzoylformic acid
The Mandelate Pathway, an Alternative to the Phenylalanine Ammonia Lyase Pathway for the Synthesis of Benzenoids in Ascomycete Yeasts. Maria Jose Valera, et al. Appl Environ Microbiol. 2020 Sep;86(17):e00701-20. PMC7440790, F3

Phenylpyruvate/mandelate pathway in yeast demonstrating the effect of methyl benzoylphosphonate (MBP), an analogue of naturally occurring benzoylformic acid. Bar graphs represent the intra- and extracellular concentrations of metabolites (following 6 and 12 days of fermentation, respectively) involved in benzyl alcohol and 4-hydroxybenzaldehyde production by H. vineae. The gray bars represent various concentrations in the pathway without addition of the inhibitor, while the red bars represent the metabolite concentrations when MBP was included from the beginning of fermentation. The inhibition of benzoylformic acid decarboxylase by MBP resulted in increased concentrations of most intermediates in the pathway. The two aldehydes (phenylacetaldehyde and 4-hydroxyphenylacetaldehyde) were not detected; however, they were included anyway as putative metabolites in the reactions. AKG, alpha ketoglutarate; GLU, glutamic acid. Values represent means ± SD, n = 3 independent experiments. n.d., not determined.

Possible Homo sapiens genes, matched automatically to the figure's text: SDHD, MBP
